Pathway figure: Schematic illustration representing the microglial intracellular Ca2+signaling mediated by canonical transient receptor potential 3 (TRPC3) channels and the tripartite synapse
Paper: Microglial Intracellular Ca2+ Signaling in Synaptic Development and its Alterations in Neurodevelopmental Disorders. Yoshito Mizoguchi, et al. Front Cell Neurosci. 2017;11:69. PMC5355421, Figure 1
Automatic matches of the figure's words to Homo sapiens gene names (unchecked): BDNF, IFNG, TRPC3, STIM1

Caption: Schematic illustration representing the microglial intracellular Ca2+signaling mediated by canonical transient receptor potential 3 (TRPC3) channels and the tripartite synapse. In microglia, brain-derived neurotrophic factor (BDNF) induces a sustained increase in [Ca2+]i through binding of the truncated TrkB receptors (TrkB-T), resulting in activation of the phospholipase C (PLC) pathway. Up-regulation of cell surface TRPC3 channels occurs after a brief treatment with BDNF and contributes to the maintenance of BDNF-induced sustained intracellular Ca2+ elevation. BDNF-induced elevation of basal levels of [Ca2+]i mediated by TRPC3 channels could be important for the BDNF-induced suppression of nitric oxide (NO) production induced by TNFα or IFNγ. Microglial intracellular Ca2+signaling is also important for microglial functions such as phagocytosis in the brain. The tripartite synapse consists of the presynaptic (glutamatergic) terminal, postsynaptic terminal, astrocytes and microglia. Dysregulation of normal microglial functions including incorrect synaptic pruning, failure of phagocytosis of apoptotic neurons and abnormal secretion of inflammatory cytokines might be underlying mechanisms of neurodevelopmental disorders such as autism spectrum disorders (ASDs). On the other hand, the effects of proBDNF on microglial functions are not fully understood. Further work will be needed to elucidate the role of proBDNF on microglial cells by focusing on intracellular Ca2+signaling mediated by TRPC channels.
